p-coumaroyl-CoA:p-coumaroyl-diketide-CoA C-coumaroyltransferase (thioester-hydrolysing and decarboxylating)
KEGG reaction R08807

## Equation
p-Coumaroyl-diketide-CoA + p-Coumaroyl-CoA + H2O <=> Bisdemethoxycurcumin + 2 CoA + CO2

## Compounds
  H2O (C00001, H2O)
  CoA (C00010, C21H36N7O16P3S)
  CO2 (C00011, CO2)
  p-Coumaroyl-CoA (C00223, C30H42N7O18P3S)
  p-Coumaroyl-diketide-CoA (C17740, C32H44N7O19P3S)
  Bisdemethoxycurcumin (C17743, C19H16O4)

## Substrate-product pairs
  CoA / p-Coumaroyl-CoA (RC00004)
  CoA / p-Coumaroyl-diketide-CoA (RC00004)
  p-Coumaroyl-diketide-CoA / Bisdemethoxycurcumin (RC02970)

## Pathways
  Stilbenoid, diarylheptanoid and gingerol biosynthesis (map00945)
  Biosynthesis of secondary metabolites (map01110)

## Enzymes
  demethoxycurcumin synthase (EC 2.3.1.219)

## Orthologs
  curcumin/demethoxycurcumin synthase (CURS3, K17211)

## Comment
  curcuminoid synthase (CURS)

## Cross-references
  RHEA: 35142
